# References for The Glutamate-gated Ion Channel (GIC) Family of Neurotransmitter Receptors (TC 1.A.10) (part 2 of 2)

Li, P., J. Wang, M. Wang, X. Chen, H. Zhu, and M. Dong. (2025). Development of GluN2A NMDA receptor positive allosteric modulators: Recent advances and perspectives. Bioorg Med Chem 124: 118194.
Limapichat, W., W.Y. Yu, E. Branigan, H.A. Lester, and D.A. Dougherty. (2013). Key Binding Interactions for Memantine in the NMDA Receptor. ACS Chem Neurosci 4: 255-260.
Lin, T.K., K.C. Yeh, M.S. Pai, P.W. Hsieh, and S.J. Wang. (2024). Ursolic acid inhibits the synaptic release of glutamate and prevents glutamate excitotoxicity in rats. Eur J Pharmacol 963: 176280.
Lopez MN., Wilding TJ. and Huettner JE. (2013). Q/R site interactions with the M3 helix in GluK2 kainate receptor channels revealed by thermodynamic mutant cycles. J Gen Physiol. 142(3):225-39.
Lü, W., J. Du, A. Goehring, and E. Gouaux. (2017). Cryo-EM structures of the triheteromeric NMDA receptor and its allosteric modulation. Science 355:.
Luo, B., H. Zhang, D. Li, Q. Wu, W. Ge, T. Zhu, Y. Chen, Y. Huang, Y. Lin, and Z. Lai. (2023). [Genome-wide identification of the banana gene family and its expression analysis in response to low temperature and abscisic acid/methyl jasmonate]. Sheng Wu Gong Cheng Xue Bao 39: 2874-2896.
Martin, S., A. Chamberlin, D.N. Shinde, M. Hempel, T.M. Strom, A. Schreiber, J. Johannsen, L.B. Ousager, M.J. Larsen, L.K. Hansen, A. Fatemi, J.S. Cohen, J. Lemke, K.P. Sørensen, K.L. Helbig, D. Lessel, and R. Abou Jamra. (2017). De Novo Variants in GRIA4 Lead to Intellectual Disability with or without Seizures and Gait Abnormalities. Am J Hum Genet 101: 1013-1020.
Matthews, P.M., A. Pinggera, D. Kampjut, and I.H. Greger. (2021). Biology of AMPA receptor interacting proteins - From biogenesis to synaptic plasticity. Neuropharmacology 197: 108709.
Mayer, M.L. (2006). Glutamate receptors at atomic resolution. Nature 440: 456-462.
Mayer, M.L. (2011). Emerging models of glutamate receptor ion channel structure and function. Structure 19: 1370-1380.
Mayer, M.L., R. Olson, and E. Gouaux. (2001). Mechanisms for ligand binding to GluR0 ion channels: crystal structures of the glutamate and serine complexes and a closed apo state. J. Mol. Biol. 311: 815-836.
McDaniel, M.J., K.K. Ogden, S.A. Kell, P.B. Burger, D.C. Liotta, and S.F. Traynelis. (2020). NMDA receptor channel gating control by the pre-M1 helix. J Gen Physiol 152:.
McNearney, T.A. and K.N. Westlund. (2023). Pluripotential GluN1 (NMDA NR1): Functional Significance in Cellular Nuclei in Pain/Nociception. Int J Mol Sci 24:.
Midgett, C.R., A. Gill, and D.R. Madden. (2012). Domain architecture of a calcium-permeable AMPA receptor in a ligand-free conformation. Front Mol Neurosci 4: 56.
Monyer H., R. Sprengel, R. Schoepfer, A. Herb, M. Higuchi, H. Lomeli, N. Burnashev, B. Sakmann, P.H. Seeburg. (1992). Heteromeric NMDA receptors: molecular and functional distinction of subtypes. Science. 256: 1217-1221.
Moody, G., A. Musco, J. Bennett, and L.P. Wollmuth. (2023). An integrated approach to evaluate the functional effects of disease-associated NMDA receptor variants. Neuropharmacology 240: 109703. [Epub: Ahead of Print]
Moreau, A., P. Gosselin-Badaroudine, and M. Chahine. (2015). Gating pore currents, a new pathological mechanism underlying cardiac arrhythmias associated with dilated cardiomyopathy. Channels (Austin) 9: 139-144.
Motazacker, M.M., B.R. Rost, T. Hucho, M. Garshasbi, K. Kahrizi, R. Ullmann, S.S. Abedini, S.E. Nieh, S.H. Amini, C. Goswami, A. Tzschach, L.R. Jensen, D. Schmitz, H.H. Ropers, H. Najmabadi, and A.W. Kuss. (2007). A defect in the ionotropic glutamate receptor 6 gene (GRIK2) is associated with autosomal recessive mental retardation. Am J Hum Genet 81: 792-798.
Mousavi, S.A., A. Chauvin, F. Pascaud, S. Kellenberger, and E.E. Farmer. (2013). GLUTAMATE RECEPTOR-LIKE genes mediate leaf-to-leaf wound signalling. Nature 500: 422-426.
Mukherjee, A., Y. Huang, J. Elgeti, S. Oh, A.R. Neliat, J. Schüttler, N.C. Benites, X. Liu, M. Barboiu, H. Stocker, M.W. Kirschner, and M. Basan. (2023). Membrane potential mediates an ancient mechano-transduction mechanism for multi-cellular homeostasis. bioRxiv.
Nakagawa, T., Y. Cheng, E. Ramm, M. Sheng, and T. Walz. (2005). Structure and different conformational states of native AMPA receptor complexes. Nature 433: 545-549.
Nakagawa, T., Y. Cheng, M. Sheng, and T. Walz. (2006). Three-dimensional structure of an AMPA receptor without associated stargazin/TARP proteins. Biol Chem 387: 179-187.
Nakanishi, N., N.A. Shneider, and R. Axel. (1990). A family of glutamate receptor genes: Evidence for the formation of heteromultimeric receptors with distinct channel properties. Neuron 5: 569-581.
Narangoda, C., S.N. Sakipov, and M.G. Kurnikova. (2019). AMPA Receptor Noncompetitive Inhibitors Occupy a Promiscuous Binding Site. ACS Chem Neurosci 10: 4511-4521.
Ogden, K.K., W. Chen, S.A. Swanger, M.J. McDaniel, L.Z. Fan, C. Hu, A. Tankovic, H. Kusumoto, G.J. Kosobucki, A.J. Schulien, Z. Su, J. Pecha, S. Bhattacharya, S. Petrovski, A.E. Cohen, E. Aizenman, S.F. Traynelis, and H. Yuan. (2017). Molecular Mechanism of Disease-Associated Mutations in the Pre-M1 Helix of NMDA Receptors and Potential Rescue Pharmacology. PLoS Genet 13: e1006536.
Ohba, C., M. Shiina, J. Tohyama, K. Haginoya, T. Lerman-Sagie, N. Okamoto, L. Blumkin, D. Lev, S. Mukaida, F. Nozaki, M. Uematsu, A. Onuma, H. Kodera, M. Nakashima, Y. Tsurusaki, N. Miyake, F. Tanaka, M. Kato, K. Ogata, H. Saitsu, and N. Matsumoto. (2015). GRIN1 mutations cause encephalopathy with infantile-onset epilepsy, and hyperkinetic and stereotyped movement disorders. Epilepsia 56: 841-848.
Olson, R. and E. Gouaux. (2005). Crystal structure of the Vibrio cholerae cytolysin (VCC) pro-toxin and its assembly into a heptameric transmembrane pore. J. Mol. Biol. 350: 997-1016.
Pang, X. and H.X. Zhou. (2017). Structural modeling for the open state of an NMDA receptor. J Struct Biol. [Epub: Ahead of Print]
Paudyal, N., A. Das, E. Carrillo, V. Berka, and V. Jayaraman. (2023). Partial agonism in heteromeric GLUK2/GLUK5 kainate receptor. Proteins. [Epub: Ahead of Print]
Piot, L., C. Heroven, S. Bossi, J. Zamith, T. Malinauskas, C. Johnson, D. Wennagel, D. Stroebel, C. Charrier, A.R. Aricescu, L. Mony, and P. Paoletti. (2023). GluD1 binds GABA and controls inhibitory plasticity. Science 382: 1389-1394.
Pochwat, B. (2022). Ketamine - a long way from anesthetic to a prototype antidepressant: Review of potential mechanisms of action. Psychiatr Pol 56: 1017-1032.
Pozo, K., L.A. Cingolani, S. Bassani, F. Laurent, M. Passafaro, and Y. Goda. (2012). β3 integrin interacts directly with GluA2 AMPA receptor subunit and regulates AMPA receptor expression in hippocampal neurons. Proc. Natl. Acad. Sci. USA 109: 1323-1328.
Pressey, J.C., V. Mahadevan, C.S. Khademullah, Z. Dargaei, J. Chevrier, W. Ye, M. Huang, A.K. Chauhan, S.J. Meas, P. Uvarov, M.S. Airaksinen, and M.A. Woodin. (2017). A kainate receptor subunit promotes the recycling of the neuron-specific K+-Cl- co-transporter KCC2 in hippocampal neurons. J. Biol. Chem. 292: 6190-6201.
Rajani, V., A.S. Sengar, and M.W. Salter. (2020). Tripartite signalling by NMDA receptors. Mol Brain 13: 23.
Rečnik, L.M., R.J. Thatcher, S. Mallah, C.P. Butts, G.L. Collingridge, E. Molnár, D.E. Jane, and C.L. Willis. (2021). Synthesis and pharmacological characterisation of arctigenin analogues as antagonists of AMPA and kainate receptors. Org Biomol Chem 19: 9154-9162.
Regan MC., Romero-Hernandez A. and Furukawa H. (2015). A structural biology perspective on NMDA receptor pharmacology and function. Curr Opin Struct Biol. 33:68-75.
Riaz, B., Y. Zhang, A. Riaz, W. Jiang, H. Sadia, Y. Qin, G. Chen, Z.H. Chen, F. Deng, and F. Zeng. (2025). Structural and Functional Diversity of Glutamate Receptors-Like Channels in Plants. Physiol Plant 177: e70313.
Rigby, M., S.G. Cull-Candy, and M. Farrant. (2015). Transmembrane AMPAR Regulatory Protein γ-2 Is Required for the Modulation of GABA Release by Presynaptic AMPARs. J. Neurosci. 35: 4203-4214.
Safferling, M., W. Tichelaar, G. Kümmerle, A. Jouppila, A. Kuusinen, K. Keinänen, and D.R. Madden. (2001). First images of a glutamate receptor ion channel: oligomeric state and molecular dimensions of GluRB homomers. Biochemistry 40: 13948-13953.
Sager, C., D. Tapken, and M. Hollmann. (2011). The C-terminal domains of TARPs: unexpectedly versatile domains. Channels (Austin) 4: 155-158.
Sakakura, M., Y. Ohkubo, H. Oshima, S. Re, M. Ito, Y. Sugita, and H. Takahashi. (2019). Structural Mechanisms Underlying Activity Changes in an AMPA-type Glutamate Receptor Induced by Substitutions in Its Ligand-Binding Domain. Structure. [Epub: Ahead of Print]
Salussolia, C.L., A. Corrales, I. Talukder, R. Kazi, G. Akgul, M. Bowen, and L.P. Wollmuth. (2011). Interaction of the M4 Segment with Other Transmembrane Segments Is Required for Surface Expression of Mammalian α-Amino-3-hydroxy-5-methyl-4-isoxazolepropionic Acid (AMPA) Receptors. J. Biol. Chem. 286: 40205-40218.
Scanlon, D.P., A. Bah, M. Krzeminski, W. Zhang, H.L. Leduc-Pessah, Y.N. Dong, J.D. Forman-Kay, and M.W. Salter. (2017). An evolutionary switch in ND2 enables Src kinase regulation of NMDA receptors. Nat Commun 8: 15220.
Sceniak, M.P., K.N. Fedder, Q. Wang, S. Droubi, K. Babcock, S. Patwardhan, J. Wright-Zornes, L. Pham, and S.L. Sabo. (2019). An autism-associated mutation in GluN2B prevents NMDA receptor trafficking and interferes with dendrite growth. J Cell Sci 132:.
Scherzer, S., S. Huang, A. Iosip, I. Kreuzer, K. Yokawa, K.A.S. Al-Rasheid, M. Heckmann, and R. Hedrich. (2022). Ether anesthetics prevents touch-induced trigger hair calcium-electrical signals excite the Venus flytrap. Sci Rep 12: 2851.
Schober, D.A., M.B. Gill, H. Yu, D.L. Gernert, M.W. Jeffries, P.L. Ornstein, A.S. Kato, C.C. Felder, and D.S. Bredt. (2011). Transmembrane AMPA receptor regulatory proteins and cornichon-2 allosterically regulate AMPA receptor antagonists and potentiators. J. Biol. Chem. 286: 13134-13142.
Schüler, T., I. Mesic, C. Madry, I. Bartholomäus, and B. Laube. (2008). Formation of NR1/NR2 and NR1/NR3 heterodimers constitutes the initial step in N-methyl-D-aspartate receptor assembly. J. Biol. Chem. 283(1): 37-46.
Sehatpour, P. and J.T. Kantrowitz. (2025). Finding the Right Dose: NMDA Receptor-Modulating Treatments for Cognitive and Plasticity Deficits in Schizophrenia and the Role of Pharmacodynamic Target Engagement. Biol Psychiatry 97: 128-138.
Shaikh, S.A., D.M. Dolino, G. Lee, S. Chatterjee, D.M. MacLean, C. Flatebo, C.F. Landes, and V. Jayaraman. (2016). Stargazin Modulation of AMPA Receptors. Cell Rep 17: 328-335.
Sharma, H., K.H. Reeta, U. Sharma, and V. Suri. (2023). Decanoic acid mitigates ischemia reperfusion injury by modulating neuroprotective, inflammatory and oxidative pathways in middle cerebral artery occlusion model of stroke in rats. J Stroke Cerebrovasc Dis 32: 107184.
Shi, E.Y., C.L. Yuan, M.T. Sipple, J. Srinivasan, C.P. Ptak, R.E. Oswald, and L.M. Nowak. (2019). Noncompetitive antagonists induce cooperative AMPA receptor channel gating. J Gen Physiol 151: 156-173.
Shishkina, G.T., T.S. Kalinina, D.A. Lanshakov, V.V. Bulygina, N.P. Komysheva, A.V. Bannova, U.S. Drozd, and N.N. Dygalo. (2023). Genes Involved by Dexamethasone in Prevention of Long-Term Memory Impairment Caused by Lipopolysaccharide-Induced Neuroinflammation. Biomedicines 11:.
Siegler Retchless B., Gao W. and Johnson JW. (2012). A single GluN2 subunit residue controls NMDA receptor channel properties via intersubunit interaction. Nat Neurosci. 15(3):406-13.
Simeone, T.A., R.M. Sanchez, and J.M. Rho. (2004). Molecular biology and ontogeny of glutamate receptors in the mammalian central nervous system. J Child Neurol 19: 343-60; discussion 361.
Slotboom, D.J., I. Sobczak, W.N. Konings, and J.S. Lolkema. (1999). A conserved serine-rich stretch in the glutamate transporter family forms a substrate-sensitive reentrant loop. Proc. Natl. Acad. Sci. USA 96: 14282-14287.
Sobolevsky, A.I., M.P. Rosconi, and E. Gouaux. (2009). X-ray structure, symmetry and mechanism of an AMPA-subtype glutamate receptor. Nature 462: 745-756.
Soto, D., I.D. Coombs, E. Gratacòs-Batlle, M. Farrant, and S.G. Cull-Candy. (2014). Molecular mechanisms contributing to TARP regulation of channel conductance and polyamine block of calcium-permeable AMPA receptors. J. Neurosci. 34: 11673-11683.
Spatola, M. and J. Dalmau. (2025). Molecular scalpels dissect new GluN1 hot spots in anti-NMDA receptor encephalitis. Sci Immunol 10: eadv4913.
Stenum-Berg, C., M. Musgaard, S. Chavez-Abiega, C.L. Thisted, L. Barrella, P.C. Biggin, and A.S. Kristensen. (2019). Mutational analysis and modeling of negative allosteric modulator binding sites in AMPA receptors. Mol Pharmacol. [Epub: Ahead of Print]
Stephens, N.R., Z. Qi, and E.P. Spalding. (2008). Glutamate receptor subtypes evidenced by differences in desensitization and dependence on the GLR3.3 and GLR3.4 genes. Plant Physiol. 146: 529-538.
Stolz, J.R., K.M. Foote, H.E. Veenstra-Knol, R. Pfundt, S.W. Ten Broeke, N. de Leeuw, L. Roht, S. Pajusalu, R. Part, I. Rebane, K. Õunap, Z. Stark, E.P. Kirk, J.A. Lawson, S. Lunke, J. Christodoulou, R.J. Louie, R.C. Rogers, J.M. Davis, A.M. Innes, X.C. Wei, B. Keren, C. Mignot, R.R. Lebel, S.M. Sperber, A. Sakonju, N. Dosa, D.Q.C.M. Barge-Schaapveld, C.M.P.C.D. Peeters-Scholte, C.A.L. Ruivenkamp, B.W. van Bon, J. Kennedy, K.J. Low, S. Ellard, L. Pang, J.J. Junewick, P.R. Mark, G.L. Carvill, and G.T. Swanson. (2021). Clustered mutations in the GRIK2 kainate receptor subunit gene underlie diverse neurodevelopmental disorders. Am J Hum Genet. [Epub: Ahead of Print]
Straub, C. and S. Tomita. (2012). The regulation of glutamate receptor trafficking and function by TARPs and other transmembrane auxiliary subunits. Curr Opin Neurobiol 22: 488-495.
Strehlow, V., H.O. Heyne, D.R.M. Vlaskamp, K.F.M. Marwick, G. Rudolf, J. de Bellescize, S. Biskup, E.H. Brilstra, O.F. Brouwer, P.M.C. Callenbach, J. Hentschel, E. Hirsch, P.C. Kind, C. Mignot, K. Platzer, P. Rump, P.A. Skehel, D.J.A. Wyllie, G.E. Hardingham, C.M.A. van Ravenswaaij-Arts, G. Lesca, J.R. Lemke, and. (2019). GRIN2A-related disorders: genotype and functional consequence predict phenotype. Brain 142: 80-92.
Studniarczyk, D., I. Coombs, S.G. Cull-Candy, and M. Farrant. (2013). TARP γ-7 selectively enhances synaptic expression of calcium-permeable AMPARs. Nat Neurosci 16: 1266-1274.
Sumioka, A. (2013). Auxiliary subunits provide new insights into regulation of AMPA receptor trafficking. J Biochem 153: 331-337.
Sun, Y., R. Olson, M. Horning, N. Armstrong, M. Mayer, and E. Gouaux. (2002). Mechanism of glutamate receptor desensitization. Nature 417: 245-253.
Talukder, I. and L.P. Wollmuth. (2011). Local constraints in either the GluN1 or GluN2 subunit equally impair NMDA receptor pore opening. J Gen Physiol 138: 179-194.
Tian, M., D. Stroebel, L. Piot, M. David, S. Ye, and P. Paoletti. (2021). GluN2A and GluN2B NMDA receptors use distinct allosteric routes. Nat Commun 12: 4709.
Tichelaar, W., M. Safferling, K. Keinänen, H. Stark, and D.R. Madden. (2004). The Three-dimensional Structure of an Ionotropic Glutamate Receptor Reveals a Dimer-of-dimers Assembly. J. Mol. Biol. 344: 435-442.
Tikhonov, D.B. and B.S. Zhorov. (2020). The pore domain in glutamate-gated ion channels: Structure, drug binding and similarity with potassium channels. Biochim. Biophys. Acta. Biomembr 183401. [Epub: Ahead of Print]
Toyota, M., D. Spencer, S. Sawai-Toyota, W. Jiaqi, T. Zhang, A.J. Koo, G.A. Howe, and S. Gilroy. (2018). Glutamate triggers long-distance, calcium-based plant defense signaling. Science 361: 1112-1115.
Traynelis, S.F., L.P. Wollmuth, C.J. McBain, F.S. Menniti, K.M. Vance, K.K. Ogden, K.B. Hansen, H. Yuan, S.J. Myers, and R. Dingledine. (2010). Glutamate receptor ion channels: structure, regulation, and function. Pharmacol Rev 62: 405-496.
Troutwine, B., A. Park, M.E. Velez-Hernandez, L. Lew, S.J. Mihic, and N.S. Atkinson. (2019). F654A and K558Q Mutations in NMDA Receptor 1 affect ethanol-induced behaviors in Drosophila. Alcohol Clin Exp Res. [Epub: Ahead of Print]
Twomey, E.C., M.V. Yelshanskaya, R.A. Grassucci, J. Frank, and A.I. Sobolevsky. (2016). Elucidation of AMPA receptor-stargazin complexes by cryo-electron microscopy. Science 353: 83-86.
Uemura, T., H. Mori, and M. Mishina. (2004). Direct interaction of GluRδ2 with Shank scaffold proteins in cerebellar Purkinje cells. Mol. Cell Neurosci. 26: 330-241.
Unwin, N. (1993). Neurotransmitter action: Opening of ligand-gated ion channels. Cell 72: 31-41.
van der Spek, S.J.F., N.J. Pandya, F. Koopmans, I. Paliukhovich, R.C. van der Schors, M. Otten, A.B. Smit, and K.W. Li. (2022). Expression and Interaction Proteomics of GluA1- and GluA3-Subunit-Containing AMPARs Reveal Distinct Protein Composition. Cells 11:.
Vance, K.M., N. Simorowski, S.F. Traynelis, and H. Furukawa. (2011). Ligand-specific deactivation time course of GluN1/GluN2D NMDA receptors. Nat Commun 2: 294.
Vit, O., P. Talacko, Z. Musil, I. Hartmann, K. Pacak, and J. Petrak. (2023). Identification of potential molecular targets for the treatment of cluster 1 human pheochromocytoma and paraganglioma via comprehensive proteomic characterization. Clin Proteomics 20: 39.
Walker, C.S., M.M. Francis, P.J. Brockie, D.M. Madsen, Y. Zheng, and A.V. Maricq. (2006). Conserved SOL-1 proteins regulate ionotropic glutamate receptor desensitization. Proc. Natl. Acad. Sci. USA 103: 10787-10792.
Wang, H., S. Lv, D. Stroebel, J. Zhang, Y. Pan, X. Huang, X. Zhang, P. Paoletti, and S. Zhu. (2021). Gating mechanism and a modulatory niche of human GluN1-GluN2A NMDA receptors. Neuron. 109: 2443-2456.e5.
Wang, Y., M. Kerrisk Campbell, I. Tom, O. Foreman, J.E. Hanson, and M. Sheng. (2020). PCDH7 interacts with GluN1 and regulates dendritic spine morphology and synaptic function. Sci Rep 10: 10951.
Wheeler, G.L. and C. Brownlee. (2008). Ca2+ signalling in plants and green algae--changing channels. Trends Plant Sci. 13: 506-514.
Wilcox, M.R., A. Nigam, N.G. Glasgow, C. Narangoda, M.B. Phillips, D.S. Patel, S. Mesbahi-Vasey, A.L. Turcu, S. Vázquez, M.G. Kurnikova, and J.W. Johnson. (2022). Inhibition of NMDA receptors through a membrane-to-channel path. Nat Commun 13: 4114.
Wilding, T.J. and J.E. Huettner. (2020). Cadmium activates AMPA and NMDA receptors with M3 helix cysteine substitutions. J Gen Physiol 152:.
Wilding, T.J., M.N. Lopez, and J.E. Huettner. (2014). Radial symmetry in a chimeric glutamate receptor pore. Nat Commun 5: 3349.
Witkin, J.M., J. Li, G. Gilmour, S.N. Mitchell, G. Carter, S.D. Gleason, W.F. Seidel, B.J. Eastwood, A. McCarthy, W.J. Porter, J. Reel, K.M. Gardinier, A.S. Kato, and K.A. Wafford. (2017). Electroencephalographic, cognitive, and neurochemical effects of LY3130481 (CERC-611), a selective antagonist of TARP-γ8-associated AMPA receptors. Neuropharmacology 126: 257-270.
Wu, G. and H. Xu. (2023). A synopsis of multitarget therapeutic effects of anesthetics on depression. Eur J Pharmacol 957: 176032.
Wu, L.L., J.X. Zhou, Y.M. Jia, and H. Leng. (2023). Screening and bioinformatics analysis of senile osteoporosis genes based on GEO database. Eur Rev Med Pharmacol Sci 27: 4857-4864.
Wudick, M.M., M.T. Portes, E. Michard, P. Rosas-Santiago, M.A. Lizzio, C.O. Nunes, C. Campos, D. Santa Cruz Damineli, J.C. Carvalho, P.T. Lima, O. Pantoja, and J.A. Feijó. (2018). CORNICHON sorting and regulation of GLR channels underlie pollen tube Ca homeostasis. Science 360: 533-536.
Xia, S., T. Miyashita, T.F. Fu, W.Y. Lin, C.L. Wu, L. Pyzocha, I.R. Lin, M. Saitoe, T. Tully, and A.S. Chiang. (2005). NMDA receptors mediate olfactory learning and memory in Drosophila. Curr. Biol. 15: 603-615.
XiangWei, W., V. Kannan, Y. Xu, G.J. Kosobucki, A.J. Schulien, H. Kusumoto, C. Moufawad El Achkar, S. Bhattacharya, G. Lesca, S. Nguyen, K.L. Helbig, J.M. Cuisset, C.D. Fenger, D. Marjanovic, E. Schuler, Y. Wu, X. Bao, Y. Zhang, N. Dirkx, A.S. Schoonjans, S. Syrbe, S.J. Myers, A. Poduri, E. Aizenman, S.F. Traynelis, J.R. Lemke, H. Yuan, and Y. Jiang. (2019). Heterogeneous clinical and functional features of GRIN2D-related developmental and epileptic encephalopathy. Brain 142: 3009-3027.
Xie, L., M.J. McDaniel, R.E. Perszyk, S. Kim, G. Cappuccio, K.A. Shapiro, B. Muñoz-Cabello, P.A. Sanchez-Lara, K. Grand, J. Zhang, K.A. Nocilla, R. Sheikh, L. Armengol, R. Romano, T.M. Pierson, H. Yuan, S.J. Myers, and S.F. Traynelis. (2023). Functional effects of disease-associated variants reveal that the S1-M1 linker of the NMDA receptor critically controls channel opening. Cell Mol Life Sci 80: 110.
Xu, Y., R. Song, R.E. Perszyk, W. Chen, S. Kim, K.L. Park, J.P. Allen, K.A. Nocilla, J. Zhang, W. XiangWei, A. Tankovic, E.D. McDaniels, R. Sheikh, R.K. Mizu, M.M. Karamchandani, C. Hu, H. Kusumoto, J. Pecha, G. Cappuccio, J. Gaitanis, J. Sullivan, V. Shashi, S. Petrovski, R.T. Jauss, H.K. Lee, X. Bozarth, D.R. Lynch, I. Helbig, T.M. Pierson, C.F. Boerkoel, S.J. Myers, J.R. Lemke, T.A. Benke, H. Yuan, and S.F. Traynelis. (2024). De novo GRIN variants in M3 helix associated with neurological disorders control channel gating of NMDA receptor. Cell Mol Life Sci 81: 153.
Yan, D. and S. Tomita. (2012). Defined criteria for auxiliary subunits of glutamate receptors. J. Physiol. 590: 21-31.
Yang, Y.C., C.H. Lee, and C.C. Kuo. (2010). Ionic flow enhances low-affinity binding: a revised mechanistic view into Mg2+ block of NMDA receptors. J. Physiol. 588: 633-650.
Yelshanskaya, M.V., A.K. Singh, C. Narangoda, R.S.B. Williams, M.G. Kurnikova, and A.I. Sobolevsky. (2020). Structural basis of AMPA receptor inhibition by 4-BCCA. Br J Pharmacol. [Epub: Ahead of Print]
Yelshanskaya, M.V., A.K. Singh, J.M. Sampson, C. Narangoda, M. Kurnikova, and A.I. Sobolevsky. (2016). Structural Bases of Noncompetitive Inhibition of AMPA-Subtype Ionotropic Glutamate Receptors by Antiepileptic Drugs. Neuron. 91: 1305-1315.
Yelshanskaya, M.V., M. Li, and A.I. Sobolevsky. (2014). Structure of an agonist-bound ionotropic glutamate receptor. Science 345: 1070-1074.
Yelshanskaya, M.V., S. Mesbahi-Vasey, M.G. Kurnikova, and A.I. Sobolevsky. (2017). Role of the Ion Channel Extracellular Collar in AMPA Receptor Gating. Sci Rep 7: 1050.
Yu, A. and A.Y. Lau. (2017). Energetics of Glutamate Binding to an Ionotropic Glutamate Receptor. J Phys Chem B. [Epub: Ahead of Print]
Yu, B., N. Liu, S. Tang, T. Qin, and J. Huang. (2022). Roles of Glutamate Receptor-Like Channels (GLRs) in Plant Growth and Response to Environmental Stimuli. Plants (Basel) 11:.
Yu, Y., Z. Yang, B. Jin, X. Qin, X. Zhu, J. Sun, L. Huo, R. Wang, Y. Shi, Z. Jia, Y.S. Shi, S. Chu, D. Kong, and W. Zhang. (2020). Cannabidiol inhibits febrile seizure by modulating AMPA receptor kinetics through its interaction with the N-terminal domain of GluA1/GluA2. Pharmacol Res 161: 105128.
Yuan, C.L., E.Y. Shi, J. Srinivasan, C.P. Ptak, R.E. Oswald, and L.M. Nowak. (2019). Modulation of AMPA Receptor Gating by the Anticonvulsant Drug, Perampanel. ACS Med Chem Lett 10: 237-242.
Yuan, H., K.B. Hansen, J. Zhang, T.M. Pierson, T.C. Markello, K.V. Fajardo, C.M. Holloman, G. Golas, D.R. Adams, C.F. Boerkoel, W.A. Gahl, and S.F. Traynelis. (2014). Functional analysis of a de novo GRIN2A missense mutation associated with early-onset epileptic encephalopathy. Nat Commun 5: 3251.
Zamudio, P.A., C.T. Smothers, G.E. Homanics, and J.J. Woodward. (2019). Knock-in mice expressing an ethanol-resistant GluN2A NMDA receptor subunit show altered responses to ethanol. Alcohol Clin Exp Res. [Epub: Ahead of Print]
Zhang, B., Y. Jin, L. Zhang, H. Wang, and X. Wang. (2022). Pentamidine Ninety Years on: the Development and Applications of Pentamidine and its Analogs. Curr. Med. Chem. [Epub: Ahead of Print]
Zhang, H., C. Zhang, J. Vincent, D. Zala, C. Benstaali, M. Sainlos, D. Grillo-Bosch, S. Daburon, F. Coussen, Y. Cho, D.J. David, F. Saudou, Y. Humeau, and D. Choquet. (2018). Modulation of AMPA receptor surface diffusion restores hippocampal plasticity and memory in Huntington''s disease models. Nat Commun 9: 4272.
Zhang, J., X. Ru, W. You, F. Xu, Z. Wu, P. Jin, Y. Zheng, and S. Cao. (2024). Phosphatidylinositol-specific phospholipase C-associated phospholipid metabolism mediates DcGLRs channel to promote calcium influx under CaCl treatment in shredded carrots during storage. Int J Biol Macromol 270: 132517.
Zhang, Y.V., J. Ni, and C. Montell. (2013). The molecular basis for attractive salt-taste coding in Drosophila. Science 340: 1334-1338.
Zhang, Z.Y., H.H. Bai, Z. Guo, H.L. Li, Y.T. He, X.L. Duan, Z.W. Suo, X. Yang, Y.X. He, and X.D. Hu. (2019). mGluR5/ERK signaling regulated the phosphorylation and function of glycine receptor α1ins subunit in spinal dorsal horn of mice. PLoS Biol 17: e3000371.
Zhao, Y., S. Chen, A.C. Swensen, W.J. Qian, and E. Gouaux. (2019). Architecture and subunit arrangement of native AMPA receptors elucidated by cryo-EM. Science 364: 355-362.
Zhao, Y., S. Chen, C. Yoshioka, I. Baconguis, and E. Gouaux. (2016). Architecture of fully occupied GluA2 AMPA receptor-TARP complex elucidated by cryo-EM. Nature 536: 108-111.
Zheng, Z., Z. Qiu, X. Xiong, A. Nie, W. Zhou, H. Qiu, H. Zhao, H. Wu, and J. Guo. (2023). Co-activation of NMDAR and mGluRs controls protein nanoparticle-induced osmotic pressure in neurotoxic edema. Biomed Pharmacother 169: 115917. [Epub: Ahead of Print]